G6pc3 (MGI:MGI:1915651)
GO-CAM causal activity model. Organism: Mus musculus.

Annotated activities:
- G6pc3 has glucose-6-phosphatase activity [sequence alignment: PMID 15661744]
- G6pc3 acts causally upstream of or within glucose-6-phosphate transport [genetic interaction: PMID 15661744]
Other statements:
- G6pc3 (located in endoplasmic reticulum (part of liver)) [direct assay: PMID 10787428]